chorismate biosynthesis II (archaea)

Source: MetaCyc pathway diagram

Processes:
1. D-glyceraldehyde 3-phosphate => phosphate + enolaldehyde
   catalysed by: TpiA
2. enolaldehyde => methylglyoxal
3. β-D-fructose 1,6-bisphosphate + methylglyoxal => 6-deoxy-5-ketofructose 1-phosphate + D-glyceraldehyde 3-phosphate
   catalysed by: 6-deoxy-5-ketofructose 1-phosphate synthase
4. ATP + asp => ADP + L-aspartyl-4-phosphate
   catalysed by: MetL; LysC; LysC (inhibited by leu, S-(2-aminoethyl)-L-cysteine, lys); YclM (needs or is activated by thr) (inhibited by lys); ThrA (needs or is activated by L-homoserine) (inhibited by thr, lys); aspartokinase (aspartokinase α subunit, aspartokinase β subunit); aspartate kinase (needs or is activated by Mg2+) (inhibited by thr); aspartate kinase II (aspartate kinase II β subunit, aspartate kinase II α subunit) (needs or is activated by K+, ammonium) (inhibited by lys); AT3G02020
5. H+ + NADPH + L-aspartyl-4-phosphate <=> phosphate + L-aspartate-semialdehyde + NADP+
   catalysed by: Asd; aspartate semialdehyde dehydrogenase; Asd (inhibited by tris, L-2-amino-4-oxo-5-chloropentanoate, N-ethylmaleimide, L-cystine, iodoacetate, p-hydroxymercuribenzoate, 5,5'-dithio-bis-2-nitrobenzoate, ammonium, borate, Na+, K+, glutathione); Asd (inhibited by formaldehyde)
6. 6-deoxy-5-ketofructose 1-phosphate + L-aspartate-semialdehyde => hydroxypyruvaldehyde phosphate + 2-amino-3,7-dideoxy-D-threo-hept-6-ulosonate
   catalysed by: D-fructose 1,6-bisphosphate aldolase
7. H2O + NAD+ + 2-amino-3,7-dideoxy-D-threo-hept-6-ulosonate => NADH + 3-dehydroquinate + H+ + ammonium
   catalysed by: dehydroquinate synthase II
8. 3-dehydroquinate <=> 3-dehydroshikimate + H2O
   catalysed by: shikimate dehydrogenase [chloroplast]; QsuC; QuiB; periplasmic dehydroquinate dehydratase; pentafunctional AROM polypeptide; AroC; AroQ; AroD; AroD (inhibited by sodium tetrahydridoborate, acetate, succinate, 3-dehydroquinate, chloride, diethylpyrocarbonate)
9. NADPH + 3-dehydroshikimate + H+ <=> shikimate + NADP+
   catalysed by: shikimate dehydrogenase [chloroplast]; AroD; AroE; pentafunctional AROM polypeptide
10. 3-dehydroshikimate + NAD(P)H + H+ => NAD(P)+ + shikimate
   catalysed by: YdiB
11. ATP + shikimate <=> shikimate 3-phosphate + H+ + ADP
   catalysed by: AroL; AroI (needs or is activated by Mg2+) (inhibited by ADP, p-hydroxymercuribenzoate, shikimate 3-phosphate, chorismate, EDTA, prephenate); pentafunctional AROM polypeptide; AroK; shikimate kinase
12. shikimate 3-phosphate + phosphoenolpyruvate <=> phosphate + 5-enolpyruvoyl-shikimate 3-phosphate
   catalysed by: pentafunctional AROM polypeptide; AroA (needs or is activated by phosphoenolpyruvate) (inhibited by PLP, pyruvate, glyphosate, 3-bromopyruvate, 5-enolpyruvoyl-shikimate 3-phosphate); AroE (needs or is activated by Na+, Cs+, ammonium, Li+, K+, Rb+) (inhibited by glyphosate)
13. 5-enolpyruvoyl-shikimate 3-phosphate => phosphate + chorismate
   catalysed by: AroC (needs or is activated by FMNH2) (inhibited by (6R)-6-fluoro-5-enolpyruvoylshikimate 3-phosphate, (6S)-6-fluoro-5-enolpyruvoylshikimate 3-phosphate); AroF

Identifier: PWY-6165
